A lipid-related gene of Homo sapiens (LIPID MAPS Proteome Database).

EC Number: 2.7.8.1
Summary: Cholinephosphotransferase catalyses the final step in the synthesis of phosphatidylcholine by the transfer of phosphocholine from CDP-choline to diacylglycerol. The synthesis of phosphatidylethanolamine by ethanolaminephosphotransferase occurs using an analogous reaction. This gene codes for a choline/ethanolaminephosphotransferase. The protein can synthesize either choline- or ethanolamine- containing phospholipids. Two alternatively spliced transcripts encoding the same isoform have been identified. [provided by RefSeq, Jul 2008]
Biophysicochemical Properties: Kinetic parameters: KM=37 uM for CDP-choline {ECO
Catalytic Activity: CDP-choline + 1,2-diacyl-sn-glycerol = CMP + a phosphatidylcholine.
Catalytic Activity: CDP-ethanolamine + 1,2-diacyl-sn-glycerol = CMP + a phosphatidylethanolamine.
Cofactor: Name=Mg(2+); Xref=ChEBI
Function: Catalyzes both phosphatidylcholine and phosphatidylethanolamine biosynthesis from CDP-choline and CDP- ethanolamine, respectively. Involved in protein-dependent process of phospholipid transport to distribute phosphatidyl choline to the lumenal surface. Has a higher cholinephosphotransferase activity than ethanolaminephosphotransferase activity.
Pathway: Phospholipid metabolism; phosphatidylcholine biosynthesis; phosphatidylcholine from phosphocholine: step 2/2.
Pathway: Phospholipid metabolism; phosphatidylethanolamine biosynthesis; phosphatidylethanolamine from ethanolamine: step 3/3.
Similarity: Belongs to the CDP-alcohol phosphatidyltransferase class-I family.
Subcellular Location: Endoplasmic reticulum membrane ; Multi-pass membrane protein . Nucleus membrane ; Multi-pass membrane protein .
Tissue Specificity: Ubiquitously expressed.
Reactome pathways: Synthesis of PC; Synthesis of PE
GO function: diacylglycerol cholinephosphotransferase activity (TAS); ethanolaminephosphotransferase activity (TAS); metal ion binding (IEA)
GO process: CDP-choline pathway (TAS); glycerophospholipid biosynthetic process (TAS); lipid metabolic process (TAS); phosphatidylcholine biosynthetic process (TAS); phosphatidylethanolamine biosynthetic process (TAS); phospholipid metabolic process (TAS); small molecule metabolic process (TAS)
GO component: endoplasmic reticulum membrane (TAS); integral component of membrane (TAS); nucleus (IEA)
Domains: CDP-alcohol phosphatidyltransferase; Choline/ethanolamine phosphotransferase

The entry described above is CEPT1, choline/ethanolamine phosphotransferase 1 (Homo sapiens).